Organism: Desulfotalea psychrophila (strain LSv54 / DSM 12343)

Member: 2-succinyl-5-enolpyruvyl-6-hydroxy-3-cyclohexene-1-carboxylate synthase, gene menD (DP0253), UniProt Q6ARP3, EC 2.2.1.9
  isochorismate + 2-oxoglutarate + H(+) = 5-enolpyruvoyl-6-hydroxy-2-succinyl-cyclohex-3-ene-1-carboxylate + CO2 [RHEA:25593]
  Cofactors: Mg(2+), Mn(2+), thiamine diphosphate
  Evidence for the pathway: by sequence model

Sub-pathway: menaquinol from 1,4-dihydroxy-2-naphthoate
Step 2 of 2: Ubiquinone/menaquinone biosynthesis C-methyltransferase UbiE, gene ubiE (DP1332), UniProt Q6ANL3, EC 2.1.1.163, 2.1.1.201
  a 2-demethylmenaquinol + S-adenosyl-L-methionine = a menaquinol + S-adenosyl-L-homocysteine + H(+) [RHEA:42640]
  a 2-methoxy-6-(all-trans-polyprenyl)benzene-1,4-diol + S-adenosyl-L-methionine = a 5-methoxy-2-methyl-3-(all-trans-polyprenyl)benzene-1,4-diol + S-adenosyl-L-homocysteine + H(+) [RHEA:28286]
  Function: Methyltransferase required for the conversion of demethylmenaquinol (DMKH2) to menaquinol (MKH2) and the conversion of 2-polyprenyl-6-methoxy-1,4-benzoquinol (DDMQH2) to 2-polyprenyl-3-methyl-6-methoxy-1,4-benzoquinol (DMQH2).
  Evidence for the pathway: by sequence model

Pathway: menaquinone biosynthesis (quinol/quinone metabolism) in Desulfotalea psychrophila (strain LSv54 / DSM 12343).
